ABC-type D-ribose transporter
Rhea reaction RHEA:29903

Enzyme classification: EC 7.5.2.7, ABC-type D-ribose transporter
Equation: D-ribose(out) + ATP + H2O = D-ribose(in) + ADP + phosphate + H(+)
Left side:
- D-ribose [D-ribofuranose] (outside): CHEBI:47013; formula C5H10O5, charge 0; SMILES OC[C@H]1OC(O)[C@H](O)[C@@H]1O
- ATP [ATP(4−)]: CHEBI:30616; formula C10H12N5O13P3, charge -4; SMILES Nc1ncnc2c1ncn2[C@@H]1O[C@H](COP(=O)([O-])OP(=O)([O-])OP(=O)([O-])[O-])[C@@H](O)[C@H]1O
- H2O [water]: CHEBI:15377; formula H2O, charge 0; SMILES O
Right side:
- D-ribose [D-ribofuranose] (inside): CHEBI:47013; formula C5H10O5, charge 0; SMILES OC[C@H]1OC(O)[C@H](O)[C@@H]1O
- ADP [ADP(3−)]: CHEBI:456216; formula C10H12N5O10P2, charge -3; SMILES Nc1ncnc2c1ncn2[C@@H]1O[C@H](COP(=O)([O-])OP(=O)([O-])[O-])[C@@H](O)[C@H]1O
- phosphate [hydrogenphosphate]: CHEBI:43474; formula HO4P, charge -2; SMILES O=P([O-])([O-])O
- H(+) [hydron]: CHEBI:15378; formula H, charge 1; SMILES [H+]
Reaction SMILES (left to right): OC[C@H]1OC(O)[C@H](O)[C@@H]1O.NC1=NC=NC2=C1N=CN2[C@@H]1O[C@H](COP(=O)([O-])OP(=O)([O-])OP(=O)([O-])[O-])[C@@H](O)[C@H]1O.[H]O[H]>>OC[C@H]1OC(O)[C@H](O)[C@@H]1O.NC1=NC=NC2=C1N=CN2[C@@H]1O[C@H](COP(=O)([O-])OP(=O)([O-])[O-])[C@@H](O)[C@H]1O.O=P([O-])([O-])O.[H+]
Status: approved, transport across a membrane, chemically balanced.
Gene Ontology function: GO:0015611 ABC-type D-ribose transporter activity
Cross-references: EcoCyc ABC-28-RXN; MetaCyc ABC-28-RXN

Enzymes curated in Swiss-Prot (130 proteins, 85 organisms):
- Agrobacterium fabrum (strain C58 / ATCC 33970) (Agrobacterium tumefaciens (strain C58)): rbsA2, Ribose import ATP-binding protein RbsA 2 (Q8U949; by sequence model); Atu3818, Putative ribose/galactose/methyl galactoside import ATP-binding protein 3 (Q8U9B0; by sequence model); rbsA1, Ribose import ATP-binding protein RbsA 1 (Q8UA86; by sequence model); Atu3371, Putative ribose/galactose/methyl galactoside import ATP-binding protein 2 (Q8UAK2; by sequence model); Atu2819, Putative ribose/galactose/methyl galactoside import ATP-binding protein 1 (Q8UBN2; by sequence model)
- Albidiferax ferrireducens (strain ATCC BAA-621 / DSM 15236 / T118) (Rhodoferax ferrireducens): Rfer_3129, Putative ribose/galactose/methyl galactoside import ATP-binding protein (Q21TR5; by sequence model)
- Aliivibrio fischeri (strain ATCC 700601 / ES114) (Vibrio fischeri): rbsA, Ribose import ATP-binding protein RbsA (Q5E4V6; by sequence model)
- Bacillus anthracis: rbsA, Ribose import ATP-binding protein RbsA (Q81V36; by sequence model)
- Bacillus cereus (strain ATCC 10987 / NRS 248): rbsA, Ribose import ATP-binding protein RbsA (Q73DH7; by sequence model)
- Bacillus cereus (strain ATCC 14579 / DSM 31 / CCUG 7414 / JCM 2152 / NBRC 15305 / NCIMB 9373 / NCTC 2599 / NRRL B-3711): rbsA, Ribose import ATP-binding protein RbsA (Q81HW8; by sequence model)
- Bacillus cereus (strain ZK / E33L): rbsA, Ribose import ATP-binding protein RbsA (Q63FX9; by sequence model)
- Bacillus licheniformis (strain ATCC 14580 / DSM 13 / JCM 2505 / CCUG 7422 / NBRC 12200 / NCIMB 9375 / NCTC 10341 / NRRL NRS-1264 / Gibson 46): rbsA, Ribose import ATP-binding protein RbsA (Q65E55; by sequence model)
- Bacillus subtilis (strain 168): rbsA, Ribose import ATP-binding protein RbsA (P36947; by sequence model)
- Bacillus thuringiensis subsp. konkukian (strain 97-27): rbsA, Ribose import ATP-binding protein RbsA (Q6HNE7; by sequence model)
- Burkholderia ambifaria (strain ATCC BAA-244 / DSM 16087 / CCUG 44356 / LMG 19182 / AMMD) (Burkholderia cepacia (strain AMMD)): Bamb_4447, Putative ribose/galactose/methyl galactoside import ATP-binding protein 3 (Q0B775; by sequence model); rbsA2, Ribose import ATP-binding protein RbsA 2 (Q0B7X0; by sequence model); rbsA1, Ribose import ATP-binding protein RbsA 1 (Q0BFU0; by sequence model); Bamb_1305, Putative ribose/galactose/methyl galactoside import ATP-binding protein 2 (Q0BG60; by sequence model); Bamb_1228, Putative ribose/galactose/methyl galactoside import ATP-binding protein 1 (Q0BGD7; by sequence model)
- Burkholderia cenocepacia (strain HI2424): rbsA2, Ribose import ATP-binding protein RbsA 2 (A0B1M7; by sequence model); Bcen2424_5039, Putative ribose/galactose/methyl galactoside import ATP-binding protein 2 (A0B297; by sequence model); Bcen2424_1425, Putative ribose/galactose/methyl galactoside import ATP-binding protein 1 (A0K6Q0; by sequence model); rbsA1, Ribose import ATP-binding protein RbsA 1 (A0K718; by sequence model); Bcen2424_6709, Putative ribose/galactose/methyl galactoside import ATP-binding protein 3 (A0KE25; by sequence model)
- Burkholderia lata (strain ATCC 17760 / DSM 23089 / LMG 22485 / NCIMB 9086 / R18194 / 383): rbsA2, Ribose import ATP-binding protein RbsA 2 (Q398W2; by sequence model); Bcep18194_B0624, Putative ribose/galactose/methyl galactoside import ATP-binding protein 1 (Q399X3; by sequence model); rbsA1, Ribose import ATP-binding protein RbsA 1 (Q39GY8; by sequence model); Bcep18194_A4569, Putative ribose/galactose/methyl galactoside import ATP-binding protein 2 (Q39HA1; by sequence model)
- Burkholderia mallei (strain ATCC 23344): rbsA, Ribose import ATP-binding protein RbsA (Q62K91; by sequence model)
- Burkholderia orbicola (strain AU 1054): Bcen_6474, Putative ribose/galactose/methyl galactoside import ATP-binding protein 3 (Q1BGC0; by sequence model); rbsA2, Ribose import ATP-binding protein RbsA 2 (Q1BPL3; by sequence model); Bcen_3328, Putative ribose/galactose/methyl galactoside import ATP-binding protein 2 (Q1BQ82; by sequence model); rbsA1, Ribose import ATP-binding protein RbsA 1 (Q1BWN5; by sequence model); Bcen_0943, Putative ribose/galactose/methyl galactoside import ATP-binding protein 1 (Q1BX03; by sequence model)
- Burkholderia pseudomallei (strain 1710b): rbsA2, Ribose import ATP-binding protein RbsA 2 (Q3JHZ1; by sequence model); rbsA1, Ribose import ATP-binding protein RbsA 1 (Q3JSI8; by sequence model)
- Burkholderia pseudomallei (strain K96243): rbsA, Ribose import ATP-binding protein RbsA (Q63P06; by sequence model)
- Burkholderia thailandensis (strain ATCC 700388 / DSM 13276 / CCUG 48851 / CIP 106301 / E264): rbsA1, Ribose import ATP-binding protein RbsA 1 (Q2SVU4; by sequence model); rbsA2, Ribose import ATP-binding protein RbsA 2 (Q2T8T6; by sequence model)
- Caldanaerobacter subterraneus subsp. tengcongensis (strain DSM 15242 / JCM 11007 / NBRC 100824 / MB4) (Thermoanaerobacter tengcongensis): TTE0763, Putative ribose/galactose/methyl galactoside import ATP-binding protein (Q8RBQ1; by sequence model); rbsA, Ribose import ATP-binding protein RbsA (Q8RD43; by sequence model)
- Cereibacter sphaeroides (strain ATCC 17023 / DSM 158 / JCM 6121 / CCUG 31486 / LMG 2827 / NBRC 12203 / NCIMB 8253 / ATH 2.4.1.) (Rhodobacter sphaeroides): rbsA, Ribose import ATP-binding protein RbsA (Q3J3V9; by sequence model)
- Chelativorans sp. (strain BNC1): rbsA, Ribose import ATP-binding protein RbsA (Q11C01; by sequence model)
- Chromobacterium violaceum (strain ATCC 12472 / DSM 30191 / JCM 1249 / CCUG 213 / NBRC 12614 / NCIMB 9131 / NCTC 9757 / MK): rbsA, Ribose import ATP-binding protein RbsA (Q7NTN6; by sequence model)
- Clostridium perfringens (strain 13 / Type A): rbsA, Ribose import ATP-binding protein RbsA (Q8XJX3; by sequence model)
- Clostridium perfringens (strain ATCC 13124 / DSM 756 / JCM 1290 / NCIMB 6125 / NCTC 8237 / Type A): rbsA, Ribose import ATP-binding protein RbsA (Q0TPX5; by sequence model)
- Clostridium perfringens (strain SM101 / Type A): rbsA, Ribose import ATP-binding protein RbsA (Q0SSJ0; by sequence model)
- Clostridium tetani (strain Massachusetts / E88): rbsA, Ribose import ATP-binding protein RbsA (Q891M1; by sequence model)
- Corynebacterium glutamicum (strain ATCC 13032 / DSM 20300 / JCM 1318 / BCRC 11384 / CCUG 27702 / LMG 3730 / NBRC 12168 / NCIMB 10025 / NRRL B-2784 / 534): rbsA, Ribose import ATP-binding protein RbsA (Q8NR12; by sequence model)
- Deinococcus geothermalis (strain DSM 11300 / CIP 105573 / AG-3a): rbsA, Ribose import ATP-binding protein RbsA (Q1J3P2; by sequence model)
- Escherichia coli (strain K12): rbsA, Ribose import ATP-binding protein RbsA (P04983; curator inference; PMID:8762140)
- Escherichia coli (strain UTI89 / UPEC): rbsA, Ribose import ATP-binding protein RbsA (Q1R4I3; by sequence model)
- Escherichia coli O157:H7: rbsA2, Ribose import ATP-binding protein RbsA 2 (Q8X5Q4; by sequence model); rbsA1, Ribose import ATP-binding protein RbsA 1 (Q8XAW7; by sequence model)
- Escherichia coli O6:H1 (strain CFT073 / ATCC 700928 / UPEC): rbsA, Ribose import ATP-binding protein RbsA (Q8FBS3; by sequence model)
- Escherichia coli O6:K15:H31 (strain 536 / UPEC): rbsA, Ribose import ATP-binding protein RbsA (Q0TAW0; by sequence model)
- Geobacillus kaustophilus (strain HTA426): rbsA, Ribose import ATP-binding protein RbsA (Q5KUX3; by sequence model); GK1894, Putative ribose/galactose/methyl galactoside import ATP-binding protein (Q5KYQ7; by sequence model)
- Haemophilus influenzae (strain 86-028NP): rbsA, Ribose import ATP-binding protein RbsA (Q4QN44; by sequence model)
- Haemophilus influenzae (strain ATCC 51907 / DSM 11121 / KW20 / Rd): rbsA, Ribose import ATP-binding protein RbsA (P44735; by sequence model)
- Hahella chejuensis (strain KCTC 2396): rbsA, Ribose import ATP-binding protein RbsA (Q2SJ99; by sequence model); HCH_01167, Putative ribose/galactose/methyl galactoside import ATP-binding protein (Q2SMT0; by sequence model)
- Halalkalibacterium halodurans (strain ATCC BAA-125 / DSM 18197 / FERM 7344 / JCM 9153 / C-125) (Bacillus halodurans): rbsA, Ribose import ATP-binding protein RbsA (Q9K6J9; by sequence model); BH2322, Putative ribose/galactose/methyl galactoside import ATP-binding protein (Q9KAG5; by sequence model)
- Jannaschia sp. (strain CCS1): rbsA, Ribose import ATP-binding protein RbsA (Q28P50; by sequence model)
- Lacticaseibacillus paracasei (strain ATCC 334 / BCRC 17002 / CCUG 31169 / CIP 107868 / KCTC 3260 / NRRL B-441) (Lactobacillus paracasei): rbsA, Ribose import ATP-binding protein RbsA (Q03CA4; by sequence model)
- Lactococcus lactis subsp. cremoris (strain SK11): rbsA, Ribose import ATP-binding protein RbsA (Q02XM9; by sequence model)
- Lactococcus lactis subsp. lactis (strain IL1403) (Streptococcus lactis): rbsA, Ribose import ATP-binding protein RbsA (Q9CF44; by sequence model)
- Mesorhizobium japonicum (strain LMG 29417 / CECT 9101 / MAFF 303099) (Mesorhizobium loti (strain MAFF 303099)): rbsA2, Ribose import ATP-binding protein RbsA 2 (Q987E7; by sequence model); rbsA1, Ribose import ATP-binding protein RbsA 1 (Q98K15; by sequence model)
- Oceanobacillus iheyensis (strain DSM 14371 / CIP 107618 / JCM 11309 / KCTC 3954 / HTE831): rbsA, Ribose import ATP-binding protein RbsA (Q8ENB3; by sequence model)
- Paraburkholderia xenovorans (strain LB400): Bxeno_C1272, Putative ribose/galactose/methyl galactoside import ATP-binding protein (Q13FD9; by sequence model); rbsA, Ribose import ATP-binding protein RbsA (Q13LX0; by sequence model)
- Pasteurella multocida (strain Pm70): rbsA2, Ribose import ATP-binding protein RbsA 2 (Q9CL63; by sequence model); rbsA1, Ribose import ATP-binding protein RbsA 1 (Q9CP98; by sequence model)
- Pectobacterium atrosepticum (strain SCRI 1043 / ATCC BAA-672) (Erwinia carotovora subsp. atroseptica): rbsA, Ribose import ATP-binding protein RbsA (Q6DB87; by sequence model)
- Photobacterium profundum (strain SS9): rbsA, Ribose import ATP-binding protein RbsA (Q6LH11; by sequence model)
- Photorhabdus laumondii subsp. laumondii (strain DSM 15139 / CIP 105565 / TT01) (Photorhabdus luminescens subsp. laumondii): rbsA, Ribose import ATP-binding protein RbsA (Q7NA79; by sequence model)
- Pseudomonas fluorescens (strain ATCC BAA-477 / NRRL B-23932 / Pf-5): PFL_2594, Putative ribose/galactose/methyl galactoside import ATP-binding protein (Q4KDI2; by sequence model)
- Pseudomonas putida (strain ATCC 47054 / DSM 6125 / CFBP 8728 / NCIMB 11950 / KT2440): rbsA, Ribose import ATP-binding protein RbsA (Q88J90; by sequence model)
- Pseudomonas savastanoi pv. phaseolicola (strain 1448A / Race 6) (Pseudomonas syringae pv. phaseolicola (strain 1448A / Race 6)): PSPPH_3184, Putative ribose/galactose/methyl galactoside import ATP-binding protein (Q48GY7; by sequence model)
- Pseudomonas syringae pv. syringae (strain B728a): Psyr_3264, Putative ribose/galactose/methyl galactoside import ATP-binding protein (Q4ZRC6; by sequence model)
- Pseudomonas syringae pv. tomato (strain ATCC BAA-871 / DC3000): PSPTO_3489, Putative ribose/galactose/methyl galactoside import ATP-binding protein (Q87ZE0; by sequence model)
- Ralstonia nicotianae (strain ATCC BAA-1114 / GMI1000) (Ralstonia solanacearum): RSc1242, Putative ribose/galactose/methyl galactoside import ATP-binding protein (Q8Y003; by sequence model)
- Rhizobium etli (strain ATCC 51251 / DSM 11541 / JCM 21823 / NBRC 15573 / CFN 42): rbsA3, Ribose import ATP-binding protein RbsA 3 (Q2K0S7; by sequence model); rbsA2, Ribose import ATP-binding protein RbsA 2 (Q2K204; by sequence model); RHE_CH03989, Putative ribose/galactose/methyl galactoside import ATP-binding protein 2 (Q2K353; by sequence model); rbsA1, Ribose import ATP-binding protein RbsA 1 (Q2K9A3; by sequence model); RHE_CH01212, Putative ribose/galactose/methyl galactoside import ATP-binding protein 1 (Q2KAW9; by sequence model)
- Rhizobium johnstonii (strain DSM 114642 / LMG 32736 / 3841) (Rhizobium leguminosarum bv. viciae): rbsA3, Ribose import ATP-binding protein RbsA 3 (Q1M360; by sequence model); rbsA2, Ribose import ATP-binding protein RbsA 2 (Q1M5X4; by sequence model); RL4654, Putative ribose/galactose/methyl galactoside import ATP-binding protein (Q1MAA2; by sequence model); rbsA1, Ribose import ATP-binding protein RbsA 1 (Q1MHS1; by sequence model)
- Rhizobium meliloti (strain 1021) (Ensifer meliloti) (Sinorhizobium meliloti): R02565, Putative ribose/galactose/methyl galactoside import ATP-binding protein 1 (Q92MP8; by sequence model); rbsA1, Ribose import ATP-binding protein RbsA 1 (Q92S10; by sequence model); RB1420, Putative ribose/galactose/methyl galactoside import ATP-binding protein 2 (Q92TS8; by sequence model); rbsA3, Ribose import ATP-binding protein RbsA 3 (Q92UI2; by sequence model); rbsA2, Ribose import ATP-binding protein RbsA 2 (Q92W60; by sequence model)
- Rhodococcus jostii (strain RHA1): rbsA, Ribose import ATP-binding protein RbsA (Q0S9A4; by sequence model)
- Rhodopirellula baltica (strain DSM 10527 / NCIMB 13988 / SH1): rbsA, Ribose import ATP-binding protein RbsA (Q7UU57; by sequence model)
- Roseobacter denitrificans (strain ATCC 33942 / OCh 114) (Erythrobacter sp. (strain OCh 114)) (Roseobacter denitrificans): rbsA, Ribose import ATP-binding protein RbsA (Q164K3; by sequence model)
- Rubrobacter xylanophilus (strain DSM 9941 / JCM 11954 / NBRC 16129 / PRD-1): rbsA3, Ribose import ATP-binding protein RbsA 3 (Q1ARR5; by sequence model); rbsA2, Ribose import ATP-binding protein RbsA 2 (Q1AVD3; by sequence model); rbsA1, Ribose import ATP-binding protein RbsA 1 (Q1AXG5; by sequence model)
- Ruegeria sp. (strain TM1040) (Silicibacter sp.): rbsA, Ribose import ATP-binding protein RbsA (Q1GHE5; by sequence model)
- Salmonella choleraesuis (strain SC-B67): rbsA, Ribose import ATP-binding protein RbsA (Q57HW1; by sequence model)
- Salmonella paratyphi A (strain ATCC 9150 / SARB42): rbsA, Ribose import ATP-binding protein RbsA (Q5PJX5; by sequence model)
- Salmonella typhi: rbsA, Ribose import ATP-binding protein RbsA (Q8Z2R4; by sequence model)
- Salmonella typhimurium (strain LT2 / SGSC1412 / ATCC 700720): rbsA, Ribose import ATP-binding protein RbsA (Q8ZKV9; by sequence model)
- Shigella dysenteriae serotype 1 (strain Sd197): rbsA, Ribose import ATP-binding protein RbsA (Q329G7; by sequence model)
- Shigella sonnei (strain Ss046): rbsA, Ribose import ATP-binding protein RbsA (Q3YVK8; by sequence model)
- Shouchella clausii (strain KSM-K16) (Alkalihalobacillus clausii): rbsA, Ribose import ATP-binding protein RbsA (Q5WC31; by sequence model)
- Streptococcus agalactiae serotype III (strain NEM316): rbsA, Ribose import ATP-binding protein RbsA (Q8E7N9; by sequence model)
- Streptococcus agalactiae serotype Ia (strain ATCC 27591 / A909 / CDC SS700): rbsA, Ribose import ATP-binding protein RbsA (Q3K3R2; by sequence model)
- Streptococcus agalactiae serotype V (strain ATCC BAA-611 / 2603 V/R): rbsA, Ribose import ATP-binding protein RbsA (Q8E281; by sequence model)
- Streptomyces avermitilis (strain ATCC 31267 / DSM 46492 / JCM 5070 / NBRC 14893 / NCIMB 12804 / NRRL 8165 / MA-4680): rbsA2, Ribose import ATP-binding protein RbsA 2 (Q825P1; by sequence model); rbsA1, Ribose import ATP-binding protein RbsA 1 (Q82CM5; by sequence model)
- Streptomyces coelicolor (strain ATCC BAA-471 / A3(2) / M145): rbsA1, Ribose import ATP-binding protein RbsA 1 (Q8CK44; by sequence model); rbsA2, Ribose import ATP-binding protein RbsA 2 (Q9RDI1; by sequence model)
- Thermotoga maritima (strain ATCC 43589 / DSM 3109 / JCM 10099 / NBRC 100826 / MSB8): rbsA1, Ribose import ATP-binding protein RbsA 1 (Q9WXX0; by sequence model); rbsA2, Ribose import ATP-binding protein RbsA 2 (Q9X051; by sequence model)
- Trichormus variabilis (strain ATCC 29413 / PCC 7937) (Anabaena variabilis): rbsA, Ribose import ATP-binding protein RbsA (Q3MB44; by sequence model)
- Vibrio cholerae serotype O1 (strain ATCC 39315 / El Tor Inaba N16961): rbsA, Ribose import ATP-binding protein RbsA (Q9KN37; by sequence model)
- Vibrio parahaemolyticus serotype O3:K6 (strain RIMD 2210633): rbsA, Ribose import ATP-binding protein RbsA (Q87H79; by sequence model)
- Vibrio vulnificus (strain CMCP6): rbsA, Ribose import ATP-binding protein RbsA (Q8D7T7; by sequence model)
- Vibrio vulnificus (strain YJ016): rbsA, Ribose import ATP-binding protein RbsA (Q7MEV1; by sequence model)
- Yersinia pestis: rbsA, Ribose import ATP-binding protein RbsA (Q7CG00; by sequence model)
- Yersinia pestis bv. Antiqua (strain Antiqua): rbsA, Ribose import ATP-binding protein RbsA (Q1C1B8; by sequence model)
- Yersinia pestis bv. Antiqua (strain Nepal516): rbsA, Ribose import ATP-binding protein RbsA (Q1CDJ0; by sequence model)
- Yersinia pseudotuberculosis serotype I (strain IP32953): rbsA, Ribose import ATP-binding protein RbsA (Q664G2; by sequence model)

Literature: PMID:3011793, PMID:25533465
